Casein kinase II (beta-dimer, alpha'-dimer)
Homo sapiens, CORUM

Functions: protein phosphorylation
Cell line: in vitro
Purification: two hybrid
Reference: PMID 7768894

Subunits (2):
- CSNK2B (casein kinase 2 beta): Casein kinase II subunit beta; 2 copies
- CSNK2A2 (casein kinase 2 alpha 2): Casein kinase II subunit alpha'; 2 copies
